Olfr1297 (MGI:MGI:3031131)
Organism: Mus musculus
Type: Gene Ontology causal activity model

Annotated activities:
- Or4k47 acts causally upstream of or within sensory perception of smell [PMID 14611657]
- Or4k47 acts causally upstream of or within G protein-coupled receptor signaling pathway [PMID 14611657]
- Or4k47 has olfactory receptor activity [PMID 14611657]
Other statements:
- Or4k47 (located in membrane) [PMID 14611657]